Lactb2: innate immunity interactions
Curated in InnateDB. Organism: Mus musculus.

- Complex of 291 interactors (physical association; G3bp1 rna, Mug1 rna, Sepsecs rna, Kif24 rna, Rtn3 rna, Tmem210 rna, Bpifb5 rna, Bcas1 rna, Mamld1 rna, 4933411K16Rik rna, Mfge8 rna, Tead3 rna, Cope rna, P4htm rna, Dnttip1 rna, Rab11fip2 rna, Dnajc10 rna, Src rna, Fbxo28 rna, Fstl4 rna, Mrpl15 rna, Zc3h10 rna, Mob3b rna, Mt4 rna, Bdkrb1 rna, Hmox1 rna, 6030452D12Rik rna, Ubr3 rna, Ikbke rna, Ctnna1 rna, Dcaf7 rna, Kndc1 rna, Camk1g rna, Dcaf5 rna, Hira rna, Ranbp2 rna, Kpnb1 rna, Mink1 rna, BC025446 rna, 1700019G17Rik rna, Ddx17 rna, Taar9 rna, Pgf rna, Mapk8ip2 rna, Rps2 rna, Slc25a4 rna, Chid1 rna, Slc25a1 rna, Pycrl rna, Tmprss3 rna, Gm6460 rna, Draxin rna, Tnxb rna, Fus rna, Rangap1 rna, Stk17b rna, Gtpbp6 rna, Fgfr4 rna, Miox rna, 2310061C15Rik rna, Tnrc6c rna, Nlrc5 rna, Epn1 rna, Dlst rna, Neu1 rna, Asb13 rna, Rere rna, Luc7l2 rna, Srsf1 rna, Ccnc rna, Ebf4 rna, Chd4 rna, Mknk2 rna, Hadh rna, Scarf2 rna, 2310036O22Rik rna, Acsf2 rna, Cxcr4 rna, Ddi2 rna, Mtch2 rna, Zfp692 rna, Ifngr2 rna, March6 rna, Rundc3a rna, Snhg3 rna, Kpna2 rna, Sox15 rna, BC005537 rna, Hdac10 rna, Pcsk7 rna, Npm3 rna, Pfkl rna, Gabarap rna, Serpina10 rna, Ddx51 rna, Sdk2 rna, Csnk1g2 rna, Pi4ka rna, Rnf115 rna, Sumo3 rna, Gnpat rna, Masp2 rna, Tbrg4 rna, Vamp2 rna, Sdf2l1 rna, Alg9 rna, Cth rna, Parvg rna, Tssk5 rna, Sh3rf1 rna, Zranb2 rna, Sec24c rna, Recql5 rna, Psmd6 rna, Parl rna, Rsl24d1 rna, Rnf5 rna, Mdn1 rna, Rab4b rna, Rexo1 rna, Thumpd3 rna, Atp13a2 rna, Pou2af1 rna, Timm23 rna, Chd3 rna, Tmbim6 rna, Ifrd2 rna, Srsf5 rna, Gnas rna, Smg5 rna, Hnrnpab rna, Mal rna, Pex19 rna, Srpr rna, Rnf4 rna, Olfr1163 rna, Traf2 rna, Bap1 rna, Aspa rna, Shisa5 rna, Acaca rna, Ddx50 rna, Olfr684 rna, Rbx1 rna, Coq6 rna, Dtnb rna, Eif4g1 rna, Morc2a rna, Opn5 rna, Anapc2 rna, Lrrc33 rna, Rabggtb rna, Pdia6 rna, Tcf3 rna, Glt8d1 rna, Wdr61 rna, Inhbb rna, Adnp2 rna, Ilf3 rna, Ubp1 rna, Ranbp3 rna, R3hdm1 rna, Mcm7 rna, Xrn2 rna, Hiat1 rna, Mcm4 rna, Pa2g4 rna, P2rx4 rna, Dand5 rna, Slc29a1 rna, Elovl1 rna, Ccna2 rna, Rbm38 rna, Dtymk rna, Appbp2 rna, ORF61 rna, Mef2d rna, Mkrn1 rna, Tkt rna, Ddx49 rna, Dgkz rna, Amy1 rna, Nat10 rna, Ankzf1 rna, Cabin1 rna, Ptp4a2 rna, Lactb2 rna, Pml rna, Imp3 rna, Polr2d rna, Bst2 rna, Emd rna, 2010204K13Rik rna, D4Wsu53e rna, Lrrc71 rna, Rcl1 rna, Arhgap23 rna, Ahcy rna, Bhlhe40 rna, Cyb5r1 rna, Bag3 rna, Ivns1abp rna, Lphn1 rna, Ak2 rna, Spcs3 rna, Tug1 rna, Nedd8 rna, B4galt1 rna, Pitpnm2 rna, 2410001C21Rik rna, Actc1 rna, Rasal1 rna, Rnf123 rna, TDPOZ1 rna, 1300001I01Rik rna, Xrcc6bp1 rna, Rer1 rna, Cyb5b rna, Pcnp rna, Stmn1 rna, Nup62 rna, Gna11 rna, Ncapd2 rna, Dpp7 rna, Vipas39 rna, Arfgap1 rna, Cd72 rna, Mll2 rna, Klhdc2 rna, Mll3 rna, Rmnd1 rna, 2810008D09Rik rna, Wdr77 rna, Slc35c2 rna, Tlk2 rna, Pdcd6 rna, Irf3 rna, Rgl2 rna, Rrnad1 rna, Clk1 rna, BC005624 rna, Zcchc17 rna, Fermt3 rna, Dync1li1 rna, Ing4 rna, Ace rna, Mettl22 rna, Tef rna, Dnaja3 rna, Pafah1b3 rna, Pdcd11 rna, Atp2a1 rna, Sall1 rna, Ctsa rna, Atg4d rna, Rbm6 rna, Slc25a12 rna, Psmb7 rna, Dctn2 rna, Ino80 rna, Chtop rna, Fbxl3 rna, Bmi1 rna, Csnk1d rna, Arl1 rna, Clcn4-2 rna, Tuba3a rna, Oxct1 rna, Trim25 rna, Tbc1d23 rna, Pnp rna, Mbtd1 rna, Trim11 rna, Akt3 rna, Kif1c rna, Prpsap1 rna, Smap2 rna, Larp1 rna, Olfr456 rna, Supt4h1 rna, Spata2 rna, Uhrf1bp1l rna, Sae1 rna). rna immunoprecipitation, B cell, spleen, PMID 23553835